Mitochondrial pathway: Xenobiotic metabolism
Species: Mus musculus
Database: MitoCarta3.0 (Rath et al. 2021, PMID:33174596)
Parent terms: is a Detoxification

Members (23):
- Gstz1 (glutathione transferase zeta 1 (maleylacetoacetate isomerase)): (matrix)
- Cyb5b (cytochrome b5 type B): (outer membrane)
- Akr7a5 (aldo-keto reductase family 7, member A5): (matrix)
- Aldh2 (aldehyde dehydrogenase 2, mitochondrial): (matrix)
- Mgst1 (microsomal glutathione S-transferase 1): (membrane)
- Mpst (mercaptopyruvate sulfurtransferase): (inner membrane)
- Bphl (biphenyl hydrolase like): (matrix)
- Mtarc2 (mitochondrial amidoxime reducing component 2): (outer membrane)
- Abhd10 (abhydrolase domain containing 10): (matrix)
- Cyb5r3 (cytochrome b5 reductase 3): (outer membrane)
- Akr1b10 (aldo-keto reductase family 1, member B10)
- Acsm2 (acyl-CoA synthetase medium-chain family member 2): (matrix)
- Mtarc1 (mitochondrial amidoxime reducing component 1): (outer membrane)
- Aldh1b1 (aldehyde dehydrogenase 1 family, member B1): (matrix)
- Cbr3 (carbonyl reductase 3): (matrix)
- Ephx2 (epoxide hydrolase 2, cytoplasmic)
- Dhrs2 (dehydrogenase/reductase member 2): (matrix)
- Glyat (glycine-N-acyltransferase): (matrix)
- Tst (thiosulfate sulfurtransferase, mitochondrial): (matrix)
- Maoa (monoamine oxidase A): (outer membrane)
- Maob (monoamine oxidase B): (outer membrane)
- Acsm5 (acyl-CoA synthetase medium-chain family member 5): (matrix)
- Gstk1 (glutathione S-transferase kappa 1): (matrix)
